BioModels MODEL1006230111: Gupta2007_HypothalamicPituitaryAdrenal_ModelA

Publication: PMID 17300722

This a model from the article:
Inclusion of the glucocorticoid receptor in a hypothalamic pituitary adrenal axis model reveals bistability.
Gupta S, Aslakson E, Gurbaxani BM, Vernon SD. Theor Biol Med Model 2007 Feb 14;4:8 17300722 ,
Abstract:
BACKGROUND: The body's primary stress management system is the hypothalamic pituitary adrenal (HPA) axis. The HPA axis responds to physical and mental challenge to maintain homeostasis in part by controlling the body's cortisol level. Dysregulation of the HPA axis is implicated in numerous stress-related diseases. RESULTS: We developed a structured model of the HPA axis that includes the glucocorticoid receptor (GR). This model incorporates nonlinear kinetics of pituitary GR synthesis. The nonlinear effect arises from the fact that GR homodimerizes after cortisol activation and induces its own synthesis in the pituitary. This homodimerization makes possible two stable steady states (low and high) and one unstable state of cortisol production resulting in bistability of the HPA axis. In this model, low GR concentration represents the normal steady state, and high GR concentration represents a dysregulated steady state. A short stress in the normal steady state produces a small perturbation in the GR concentration that quickly returns to normal levels. Long, repeated stress produces persistent and high GR concentration that does not return to baseline forcing the HPA axis to an alternate steady state. One consequence of increased steady state GR is reduced steady state cortisol, which has been observed in some stress related disorders such as Chronic Fatigue Syndrome (CFS). CONCLUSION: Inclusion of pituitary GR expression resulted in a biologically plausible model of HPA axis bistability and hypocortisolism. High GR concentration enhanced cortisol negative feedback on the hypothalamus and forced the HPA axis into an alternative, low cortisol state. This model can be used to explore mechanisms underlying disorders of the HPA axis.
This model was taken from the CellML repository and automatically converted to SBML.
The original model was: Gupta S, Aslakson E, Gurbaxani BM, Vernon SD. (2007) - version=1.0
The original CellML model was created by:
Catherine Lloyd
The University of Auckland


Rules and equations
- d(c)/dt = 1 * (1 + f) / (1 + o / ki1) - kcd * c
- d(a)/dt = c / (1 + o * r / ki2) - kad * a
- d(r)/dt = (o * r)^2 / (1 * (k + (o * r)^2)) + kcr - krd * r
- d(o)/dt = 1 * (a - o)
- f = {1 if time < 1; otherwise 0}

Parameters
c = 0.6; a = 0.055; r = 0.08; o = 0.055; ki1 = 0.1; ki2 = 0.1; kcd = 1; kad = 10; k = 0.001; kcr = 0.05; krd = 0.9